3',5'-cyclic-nucleotide phosphodiesterase 1 (PDE1, YGL248W, UniProt P22434); also called PDEase 1, 3':5'-CNP, Low-affinity cAMP phosphodiesterase

Organism: Saccharomyces cerevisiae S288C
EC: 3.1.4.17
Location: Cytoplasmic
General function: Involved in 3',5'-cyclic-AMP phosphodiesterase activity
Specific function: Controls the level of cAMP in yeast cells, together with the high-affinity cAMP phosphodiesterase (PDE2)

Pathways:
Purine metabolism (ec00230)

Metabolites:
Adenosine monophosphate; hydron; water

Gene Ontology:
Function: hydrolase activity; hydrolase activity, acting on ester bonds; phosphoric ester hydrolase activity; phosphoric diester hydrolase activity; cyclic-nucleotide phosphodiesterase activity; 3',5'-cyclic-nucleotide phosphodiesterase activity; catalytic activity; 3',5'-cyclic-AMP phosphodiesterase activity
Process: metabolic process; purine nucleotide catabolic process; nitrogen compound metabolic process; cAMP catabolic process; cellular nitrogen compound metabolic process; nucleobase, nucleoside, nucleotide and nucleic acid metabolic process; nucleobase, nucleoside and nucleotide metabolic process; nucleoside phosphate metabolic process; nucleotide metabolic process; purine nucleotide metabolic process

References:
PMID 2824992, PMID 8972578, PMID 9169869, PMID 14562106, PMID 18407956